One subsystem of iIS312, a genome-scale metabolic model of Trypanosoma cruzi Dm28c: 4 reactions and 2 genes.

1. Glutamate dehydrogenase  NAD, EC 1.4.1.3, 1.4.1.2, 1.4.1.4
   L-Glutamate + H2O + NAD+ <-> 2-Oxoglutarate + H+ + NADH + Ammonium  (cytosol)
   Genes: TCDM_03103

2. Glutamate dehydrogenase (NADP), EC 1.4.1.13, 1.4.1.3, 1.4.1.4
   L-Glutamate + H2O + NADP+ <-> 2-Oxoglutarate + H+ + NADPH + Ammonium  (cytosol)
   Genes: TCDM_10134

3. Glutamate dehydrogenase (NADP), mitochondrial, EC 1.4.1.13, 1.4.1.3, 1.4.1.4
   L-Glutamate + H2O + NADP+ <-> 2-Oxoglutarate + H+ + NADPH + Ammonium  (mitochondria)
   Genes: TCDM_10134

4. Glutamate dehydrogenase, mitochondria, EC 1.4.1.3, 1.4.1.2, 1.4.1.4
   L-Glutamate + H2O + NAD+ <-> 2-Oxoglutarate + H+ + NADH + Ammonium  (mitochondria)
   Genes: TCDM_03103

Genes: TCDM_03103, TCDM_10134

Subsystem: Glutamate metabolism